A compound

Properties
  Formula: C12H17N3O4
  Exact mass: 267.1219
  Mol weight: 267.28

Reactions
  this compound + Acceptor <=> 4-Hydroxymethylphenylhydrazine + gamma-L-Glutamyl-acceptor (R03609, EC 2.3.2.9)

This compound is Agaritine.
KEGG compound C01550

Cross-references
  CAS: 2757-90-6
  PubChem: 4708
  ChEBI: 15336
  KNApSAcK: C00001525
  NIKKAJI: J15.143B
